tert-butylphenyl diphenyl phosphate
Rattus norvegicus, Comparative Toxicogenomics Database, MeSH C046393

Effects on cell and tissue processes:
- tert-butylphenyl diphenyl phosphate affects reactive oxygen species metabolic process, in Cerebellum, Astrocytes, Cells, Cultured, Intracellular Space (PMID 36813253)
- [tert-butylphenyl diphenyl phosphate affects reactive oxygen species metabolic process] which results in increased abundance of Reactive Oxygen Species, in Cerebellum, Astrocytes, Cells, Cultured, Intracellular Space (PMID 36813253)
